Relations of Homo sapiens KCNQ4 in HumanCyc, through Pathway Commons
These relations were computed from reaction records, so a cited paper may support only one of the underlying steps.

KCNQ4 catalyses a step that follows the step catalysed by SLC24A1.
KCNQ4 catalyses a step that precedes the step catalysed by SLC24A1.
KCNQ4 controls transport of the chemical potassium(1+) [PMID 9023774, 9230439, 9452476, 9831708, 10025409, 10219239 and 51 more].